2 1-hexadecanoyl-sn-glycero-3-phosphoethanolamine = 1,2-dihexadecanoyl-sn-glycero-3-phosphoethanolamine + sn-glycero-3-phosphoethanolamine
Rhea reaction RHEA:63768

Left side:
- 2 x 1-hexadecanoyl-sn-glycero-3-phosphoethanolamine [1-hexadecanoyl-sn-glycero-3-phosphoethanolamine zwitterion]: CHEBI:73004; formula C21H44NO7P, charge 0; SMILES CCCCCCCCCCCCCCCC(=O)OC[C@@H](O)COP(=O)([O-])OCC[NH3+]
Right side:
- 1,2-dihexadecanoyl-sn-glycero-3-phosphoethanolamine [1,2-dihexadecanoyl-sn-glycero-3-phosphoethanolamine zwitterion]: CHEBI:73005; formula C37H74NO8P, charge 0; SMILES CCCCCCCCCCCCCCCC(=O)OC[C@H](COP(=O)([O-])OCC[NH3+])OC(=O)CCCCCCCCCCCCCCC
- sn-glycero-3-phosphoethanolamine [2-ammonioethyl (2R)-2,3-dihydroxypropyl phosphate zwitterion]: CHEBI:143890; formula C5H14NO6P, charge 0; SMILES [NH3+]CCOP(=O)([O-])OC[C@H](O)CO
Reaction SMILES (left to right): CCCCCCCCCCCCCCCC(=O)OC[C@@H](O)COP(=O)([O-])OCC[NH3+].CCCCCCCCCCCCCCCC(=O)OC[C@@H](O)COP(=O)([O-])OCC[NH3+]>>[H][C@@](COC(=O)CCCCCCCCCCCCCCC)(COP(=O)([O-])OCC[NH3+])OC(=O)CCCCCCCCCCCCCCC.[NH3+]CCOP(=O)([O-])OC[C@H](O)CO
Status: approved, chemically balanced.

Enzymes curated in Swiss-Prot (2 proteins, 2 organisms):
- Homo sapiens (Human): PLA2G4C, Cytosolic phospholipase A2 gamma (Q9UP65; physiological direction left-to-right; experimental; PMID:19501189)
- Mus musculus (Mouse): Pla2g4c, Cytosolic phospholipase A2 gamma (Q64GA5; physiological direction left-to-right; by similarity)

Literature: PMID:19501189
